thiD
Bacillus subtilis 168, DBTBS 4.1

Genes
Genes Synonyms Direction Genome position Function COG ID
thiD ipa-52r + 3900963..3901778 COG0351H

Operon evidence: Genome analysis
Reference: Fouet A, et al. (1986)

Promoters

No Data

Terminator

Terminator sequence Absolute position Position from stop codon Free energy [kcal/mol] Downstream of
AAAAGGGGCTGCCTTACAGAGAGGCAGCCCTTTTTAAATCACCGA
     >>>>>>>>>>     <<<<<<<<<<
3901785..3901809
7..31
-22.0
thiD
